a sulfur-carrier protein with a C-terminal Gly-Gly (cpd48952) in ModelSEED biochemistry

formula C4H7N2O3R, charge 0; SMILES *[NH2+]CC(=O)NCC(=O)[O-]

MetaCyc Sulfur-Carriers-Gly-Gly

Formed in:
- H2O + 3-amino-2,4-dihydroxybenzoyl-CoA + a thiocarboxylated [sulfur-carrier protein with a C-terminal Gly-Gly] <=> CoA + H+ + 3-amino-2,4-dihydroxybenzoylsulfanide + a sulfur-carrier protein with a C-terminal Gly-Gly (rxn57669)
Consumed in:
- ATP + H+ + a sulfur-carrier protein with a C-terminal Gly-Gly <=> PPi (rxn58009)